SLC23A2 (Homo sapiens): relations recorded in Comparative Toxicogenomics Database
Pathway Commons computed the links between genes from records about chemicals. Many just mean that two genes share a chemical or a treatment in the cited papers.

SLC23A2 catalyses a step that precedes the step catalysed by APP [PMID 17964426, 24276282]; TYR [PMID 20685355].
SLC23A2 changes the state of AGT [PMID 31144504]; BID [PMID 17879260, 23711929]; C5 [PMID 10777245]; CASP3 [PMID 16867262, 17301063, 22678527, 23711929]; CASP7 [PMID 17301063]; CXCL8 [PMID 16715183]; HIF1A [PMID 19263519]; LDHA [PMID 26270818]; PARP1 [PMID 16407847, 17301063, 22678527]; PTK2 [PMID 12750841, 16124896, 16407847, 17618090, 17879260, 22245848 and 5 more]; S100A2 [PMID 21924240]; S100A4 [PMID 21924240]; VHL [PMID 19263519].
SLC23A2 has its expression controlled by INS [PMID 28628672]; NOG [PMID 27188386].
SLC23A2 has its state changed by AQP7 [PMID 11972053, 32406909]; AQP9 [PMID 11972053, 19341753, 32406909]; AS3MT [PMID 28537708, 32406909]; CTSL [PMID 23968587, 32406909]; GSTO1 [PMID 16930657, 32406909]; PNP [PMID 12928150, 19248796, 32406909]; SLCO1B1 [PMID 16479312, 32406909].
SLC23A2 is affected by 17beta-estradiol [PMID 17092984]; 2,3,7,8-tetrachlorodibenzodioxine [PMID 11489354, 19684285, 20106945, 21632981, 26238291, 27913140 and 3 more]; 3-isobutyl-1-methyl-7H-xanthine [PMID 28628672]; Aflatoxin B2 alpha [PMID 30157460]; Arsenic [PMID 25304211]; CGP 52608 [PMID 28238834]; Delta(9)-tetrahydrocannabinol [PMID 29691375]; FR900359 [PMID 37730182]; L-ascorbic acid [PMID 16288478]; N(alpha)-methyl-L-tryptophan [PMID 31054353]; Zinc deficiency [PMID 18593933]; aflatoxin B1 [PMID 30157460]; arsenite(3-) [PMID 23974009, 32406909]; benzo[a]pyrene [PMID 21632981, 22228805, 27901495, 30157460]; bilirubin IXalpha [PMID 18706437]; bisphenol A [PMID 30903817, 32981897]; bisphenol F [PMID 28628672]; butanal [PMID 26079696]; caffeine [PMID 35688186]; carbamazepine [PMID 17112801, 25979313]; cisplatin [PMID 27392435]; cobalt dichloride [PMID 19320972, 19376846]; cortisol [PMID 17092984]; cyclosporin A [PMID 25562108]; dexamethasone [PMID 28628672].
SLC23A2 is affected by diclofenac [PMID 17092984]; dicrotophos [PMID 28302478]; dorsomorphin [PMID 27188386]; doxorubicin [PMID 29803840]; genistein [PMID 17092984]; hexadecanoic acid [PMID 28073184]; indometacin [PMID 17092984, 28628672]; lead(0) [PMID 28903495]; leflunomide [PMID 28988120]; nickel sulfate [PMID 16288478, 22714537]; paracetamol [PMID 21420995, 22230336, 33387578]; progesterone [PMID 17092984]; quercetin [PMID 17092984]; rifampicin [PMID 27199754]; silicon dioxide [PMID 25895662]; sodium dodecyl sulfate [PMID 31734321]; sunitinib [PMID 31533062]; taurocholic acid [PMID 18706437]; trichostatin A [PMID 26272509, 27188386]; ursodeoxycholic acid [PMID 18706437]; valproic acid [PMID 23179753, 24935251, 25192806, 25979313, 27188386, 29154799]; zidovudine [PMID 24292225]; zoledronic acid [PMID 20977926].
SLC23A2 is in a complex with G3BP1; RORA.